acylated cyanidin galactoside biosynthesis

Organisms with evidence: Actinidia chinensis
Source: MetaCyc

Steps:
1. UDP-α-D-galactose + cyanidin => cyanidin-3-O-β-D-galactoside + UDP (EC 2.4.1.294; RXN-13960)
   enzyme: cyanidin 3-O-galactosyltransferase [Actinidia chinensis], encoded by F3GT1 (CEY00_Acc20131)
   enzyme: cyanidin 3-O-galactosyltransferase, gene not recorded
2. UDP-α-D-xylose + cyanidin-3-O-β-D-galactoside => H+ + UDP + cyanidin 3-O-(β-D-xylosyl-(1→2)-β-D-galactoside) (EC 2.4.2.50; RXN-13974)
   enzyme: cyanidin 3-O-galactoside 2''-O-xylosyltransferase, gene not recorded
   enzyme: cyanidin 3-O-galactoside 2''-O-xylosyltransferase [Actinidia chinensis], encoded by F3GGT1
3. UDP-α-D-glucose + cyanidin 3-O-(β-D-xylosyl-(1→2)-β-D-galactoside) => cyanidin 3-O-(6-O-β-D-glucosyl-2-O-β-D-xylosyl-β-D-galactoside) + UDP + H+ (EC 2.4.1.-; RXN-15321)
   enzyme: cyanidin 3-O-glactoside 2"-O-xyloside glucosykltransferase, gene not recorded
4. cyanidin 3-O-(6-O-β-D-glucosyl-2-O-β-D-xylosyl-β-D-galactoside) + 1-O-(4-coumaroyl)-β-D-glucose => cyanidin O-O-[6-O-(6-O-4-hydroxycinnamoyl-β-D-glucosyl)-2-O-β-D-xylosyl-β-D-galactoside] + D-glucopyranose + H+ (EC 2.3.1.213; RXN-13962)
   enzyme: cyanidin 3-O-(6-O-glucosyl-2-O-xylosylgalactoside) 6'''-O-4-hydroxycinnamoyltransferase, gene not recorded (protein cyanidin 3-O-(6-O-glucosyl-2-O-xylosylgalactoside) 6'''-O-hydroxycinnamoyltransferase); activated by UV light
5. cyanidin 3-O-(6-O-β-D-glucosyl-2-O-β-D-xylosyl-β-D-galactoside) + 1-O-sinapoyl-β-D-glucose => cyanidin O-O-[6-O-(6-O-sinapoyl-β-D-glucosyl)-2-O-β-D-xylosyl-β-D-galactoside] + D-glucopyranose + H+ (EC 2.3.1.213; RXN-15322)
   enzyme: cyanidin 3-O-(6-O-glucosyl-2-O-xylosylgalactoside) 6'''-O-sinapoyltransferase, gene not recorded (protein cyanidin 3-O-(6-O-glucosyl-2-O-xylosylgalactoside) 6'''-O-hydroxycinnamoyltransferase); activated by UV light
   follows step 3
6. cyanidin 3-O-(6-O-β-D-glucosyl-2-O-β-D-xylosyl-β-D-galactoside) + 1-O-feruloyl-β-D-glucose => cyanidin O-O-[6-O-(6-O-feruloyl-β-D-glucosyl)-2-O-β-D-xylosyl-β-D-galactoside] + D-glucopyranose + H+ (EC 2.3.1.213; RXN-15323)
   enzyme: cyanidin 3-O-(6-O-glucosyl-2-O-xylosylgalactoside) 6'''-O-feruloyltransferase, gene not recorded (protein cyanidin 3-O-(6-O-glucosyl-2-O-xylosylgalactoside) 6'''-O-hydroxycinnamoyltransferase); activated by UV light
   follows step 3

Genes (2): F3GT1, F3GGT1

Identifier: PWY-7449
Pathway class: Anthocyanin Biosynthesis
Expected taxonomic range: Magnoliopsida
Expected taxonomic range: Magnoliopsida
